Amir_6997 regulon
Nocardioides sp. JS614, RegPrecise 3

Regulator family: GntR/Others
Regulator locus tag: Noca_0048
Regulog: Amir_6997 - Frankineae/Propionibacterineae/Pseudonocardiaceae
Regulator type: Transcription factor
Size: 1 genes in 1 operons
Method: comparative genomics reconstruction; positions are relative to the first gene's start codon

Regulated operons:
- Amir_6997. Site: GATCGTCGCGCAACT at -16 (score 3.9). Genes: Amir_6997 (Noca_0048): Transcriptional regulator, GntR family.
